MNXR200388: reaction in the MetaNetX namespace

Reaction: (L-methionyl)adenylate (MNXM1560070) + elongator tRNAMet (MNXM90882) = AMP (MNXM728294) + an L-methionyl-[elongator tRNAMet] (MNXM731227)
Not balanced or not checked.
Compounds:
- (L-methionyl)adenylate (MNXM1560070; metacycM:CPD-26472), C15H23N6O8PS, charge 0, SMILES CSCC[C@H]([NH3+])C(=O)OP(=O)([O-])OC[C@H]1O[C@@H](N2C=NC3=C(N)N=CN=C32)[C@H](O)[C@@H]1O
- elongator tRNAMet (MNXM90882; metacycM:Elongation-tRNAMet), C28H34N11O21P3*, charge -3, SMILES [*]OP(=O)([O-])OC[C@H]1O[C@@H](N2C=CC(N)=NC2=O)[C@H](O)[C@@H]1OP(=O)([O-])OC[C@H]1O[C@@H](N2C=CC(N)=NC2=O)[C@H](O)[C@@H]1OP(=O)([O-])OC[C@H]1O[C@@H](N2C=NC3=C(N)N=CN=C32)[C@H](O)[C@@H]1O
- AMP (MNXM728294; chebi:456215), C10H12N5O7P, charge -2, SMILES NC1=NC=NC2=C1N=CN2[C@@H]1O[C@H](COP(=O)([O-])[O-])[C@@H](O)[C@H]1O
- an L-methionyl-[elongator tRNAMet] (MNXM731227; metacycM:Charged-MET-tRNAs), C33H44N12O22P3S*, charge -2, SMILES [*]OP(=O)([O-])OC[C@H]1O[C@@H](N2C=CC(N)=NC2=O)[C@H](O)[C@@H]1OP(=O)([O-])OC[C@H]1O[C@@H](N2C=CC(N)=NC2=O)[C@H](O)[C@@H]1OP(=O)([O-])OC[C@H]1O[C@@H](N2C=NC3=C(N)N=CN=C32)[C@H](OC(=O)[C@@H]([NH3+])CCSC)[C@@H]1O

The same reaction in each source database:
- MetaCyc RXN-23917: (L-methionyl)adenylate + elongator tRNAMet => an L-methionyl-[elongator tRNAMet] + AMP + H+
